# LASW1393
Type: synthetic organic

Targets:
- Janus kinase 1 [JAK1] (inhibitor, inhibition; pIC50 8.3; human; PMID 31609613)
- Janus kinase 2 [JAK2] (inhibitor, inhibition; pIC50 8.8; human; PMID 31609613)
- Janus kinase 3 [JAK3] (inhibitor, inhibition; pIC50 8.5; human; PMID 31609613)
- tyrosine kinase 2 [TYK2] (inhibitor, inhibition; pIC50 6.9; human; PMID 31609613)